Drug: Vatinoxan hydrochloride (USAN)
KEGG drug D11321

## Properties
Formula: C20H26N4O4S. HCl
Exact mass: 454.1442
Mol weight: 454.9708

## Efficacy
Sedative

## Targets
ADRA2

## Pathways of the targets
cGMP-PKG signaling pathway (hsa04022)
Neuroactive ligand-receptor interaction (hsa04080)

## Classification
Target-based classification of drugs > G Protein-coupled receptors > Rhodopsin family > Adrenaline > ADRA2

## Comment
Chemical structure group: DG02987

## Cross-references
CAS: 130466-38-5
PubChem: 384585299
